Possible Homo sapiens genes, matched automatically to the figure's text: RPTOR, EREG, YAP1

Caption: A mTORC1 signaling participates in the proliferation and differentiation of vaginal epithelium by promoting the expression level of PR and EREG-YAP1 in Rptorfl/fl mice. B Loss of Rptor compromises the estrogen-induced proliferation and differentiation of vaginal epitheliums through down-regulating the expression of PR and EREG.
Paper: mTORC1 signaling pathway integrates estrogen and growth factor to coordinate vaginal epithelial cells proliferation and differentiation. Shuo Wan, et al. Cell Death Dis. 2022 Oct;13(10):862. PMC9553898, F8
Pathway figure: Possible scheme depicting the role of mTORC1 signaling in estrogen-induced epithelial cell proliferation and differentiation in mouse vagina
